cyp11c1 (ZFIN:ZDB-GENE-070828-1)
GO-CAM causal activity model. Organism: Danio rerio.

Annotated activities:
- cyp11c1 acts causally upstream of or within cortisol metabolic process [mutant phenotype: PMID 24167225]